Adenosine Diphosphate
Sus scrofa, Comparative Toxicogenomics Database, MeSH D000244

Effects on cell and tissue processes:
- [deoxynivalenol affects regulation of cellular metabolic process] which results in increased abundance of Adenosine Diphosphate, in Intestinal Mucosa, Cell Line (PMID 35307453)
- [deoxynivalenol affects regulation of glucose metabolic process] which results in increased abundance of Adenosine Diphosphate, in Intestinal Mucosa, Cell Line (PMID 35307453)
